Automatic matches of the figure's words to Homo sapiens gene names (unchecked): HIF1A, ARF6, HK1, HK2, LDHA, ZEB1, KRAS, EPB41L5, RAB11B, MVP, TP53, ARID5A, IDO1, CCL2

Caption: Involvement of the ARF6-AMAP1 pathway and Arid5a in cancer progression and immune evasion. ARF6 is activated by GEP100 or EFA6 through activated RTKs or GPCRs, and transmits signals via its interaction with AMAP1, an effector of ARF6, contributing to cancer malignancies, such as invasion, metastasis, drug resistance, immune evasion, and unfavorable outcomes. In PDAC, mutations in KRAS and TP53 promote cancer malignancy through the ARF6-AMAP1 pathway. KRAS mutations (KRAS mut) drive the upregulation of ARF6 and AMAP1 during the translation process. The upregulation of the MVP owing to TP53 mutations (TP53 mut) is involved in the activation of ARF6 through the geranylgeranylation modification of Rab11b. EPB41L5, induced by EMT, interacts with AMAP1 and is involved in the acquisition of mesenchymal traits. Additionally, ARF6 plays a role in regulating the expression of GLUT1, HK2, LDHA, and c-Myc. ARF6 mRNA levels significantly increase with the activation of HIF-1α and are also associated with the EMT. c-Myc enhances the expression of several key glycolytic genes, including GLUT1, HK2, and LDHA, and is also associated with the transcriptional activation of ARF6. The RNA-binding protein Arid5a stabilizes IL-6, Ccl2, IDO1, and other mRNAs, playing diverse roles in immune regulation and tumor progression. IL-6 increases the level of Arid5a, enhancing the stability of its mRNA and forming a positive feedback loop. The stabilization of Ido1 mRNA by Arid5a reduces the concentration of tryptophan in the tumor, leading to the production of kynurenine, which promotes the differentiation and activation of Tregs, resulting in an immunosuppressive environment. The stabilization of Ccl2 mRNA by Arid5a induces immunosuppressive cells in the tumor, contributing to an immunosuppressive environment. Thus, the ARF6-AMAP1 pathway and Arid5a play crucial roles in cancer malignancy, highlighting their significance in the complex process of tumor progression. GPCR, G-protein-coupled receptor; HK1/2, hexokinase1/2; IDO, indoleamine 2,3-dioxygenase; LDHA, lactate dehydrogenase A; MCT, monocarboxylate transporter; MVP, mevalonate pathway; RTK, receptor tyrosine kinase
Paper: Plasticity and Tumor Microenvironment in Pancreatic Cancer: Genetic, Metabolic, and Immune Perspectives. Ari Hashimoto, et al. Cancers (Basel). 2024 Dec;16(23). PMC11640101, F4
Pathway figure: Involvement of the ARF6-AMAP1 pathway and Arid5a in cancer progression and immune evasion
